RHEA:48120: a ganglioside GD3 + H2O = a ganglioside GM3 + N-acetylneuraminate

Left side:
- a ganglioside GD3 [α-N-acetylneuraminyl-(2→8)-α-N-acetylneuraminyl-(2→3)-β-D-galactosyl-(1→4)-β-D-glucosyl-(1↔1)-ceramide(2−)]: CHEBI:79214; formula C38H59N3O29R2, charge -2; SMILES *C(=O)N[C@@H](CO[C@@H]1O[C@H](CO)[C@@H](O[C@@H]2O[C@H](CO)[C@H](O)[C@H](O[C@]3(C(=O)[O-])C[C@H](O)[C@@H](NC(C)=O)[C@H]([C@H](O)[C@@H](CO)O[C@]4(C(=O)[O-])C[C@H](O)[C@@H](NC(C)=O)[C@H]([C@H](O)[C@H](O)CO)O4)O3)[C@H]2O)[C@H](O)[C@H]1O)[C@@H](*)O
- H2O [water]: CHEBI:15377; formula H2O, charge 0; SMILES O
Right side:
- a ganglioside GM3 [α-N-acetylneuraminyl-(2→3)-β-D-galactosyl-(1→4)-β-D-glucosyl-(1↔1)-ceramide(1−)]: CHEBI:79210; formula C27H43N2O21R2, charge -1; SMILES *C(=O)N[C@@H](CO[C@@H]1O[C@H](CO)[C@@H](O[C@@H]2O[C@H](CO)[C@H](O)[C@H](O[C@]3(C(=O)[O-])C[C@H](O)[C@@H](NC(C)=O)[C@H]([C@H](O)[C@H](O)CO)O3)[C@H]2O)[C@H](O)[C@H]1O)[C@@H](*)O
- N-acetylneuraminate: CHEBI:35418; formula C11H18NO9, charge -1; SMILES CC(=O)N[C@H]1[C@H]([C@H](O)[C@H](O)CO)OC(O)(C(=O)[O-])C[C@@H]1O
Reaction SMILES (left to right): *C(=O)N[C@@H](CO[C@@H]1O[C@H](CO)[C@@H](O[C@@H]2O[C@H](CO)[C@H](O)[C@H](O[C@]3(C(=O)[O-])C[C@H](O)[C@@H](NC(C)=O)[C@]([H])([C@H](O)[C@@H](CO)O[C@]4(C(=O)[O-])C[C@H](O)[C@@H](NC(C)=O)[C@]([H])([C@H](O)[C@H](O)CO)O4)O3)[C@H]2O)[C@H](O)[C@H]1O)[C@@H](*)O.[H]O[H]>>*C(=O)N[C@@H](CO[C@@H]1O[C@H](CO)[C@@H](O[C@@H]2O[C@H](CO)[C@H](O)[C@H](O[C@]3(C(=O)[O-])C[C@H](O)[C@@H](NC(C)=O)[C@]([H])([C@H](O)[C@H](O)CO)O3)[C@H]2O)[C@H](O)[C@H]1O)[C@@H](*)O.[H][C@@]1([C@H](O)[C@H](O)CO)OC(O)(C(=O)[O-])C[C@H](O)[C@H]1NC(C)=O
Status: approved, chemically balanced.
General form of 1 reaction(s):
- a ganglioside GD3 (d18:1(4E)) + H2O = a ganglioside GM3 (d18:1(4E)) + N-acetylneuraminate (RHEA:48124)

Enzymes curated in Swiss-Prot (9 proteins, 4 organisms):
- Bos taurus (Bovine): NEU3, Sialidase-3 (O97859; physiological direction left-to-right; experimental; PMID:9988745)
- Homo sapiens (Human): NEU4, Sialidase-4 (Q8WWR8; physiological direction left-to-right; experimental; PMID:15847605); NEU3, Sialidase-3 (Q9UQ49; physiological direction left-to-right; experimental; PMID:10405317, PMID:11298736, PMID:15847605); NEU2, Sialidase-2 (Q9Y3R4; physiological direction left-to-right; by similarity)
- Mus musculus (Mouse): Neu4, Sialidase-4 (Q8BZL1; physiological direction left-to-right; experimental; PMID:19506080); Neu2, Sialidase-2 (Q9JMH3; physiological direction left-to-right; experimental; PMID:10713120); Neu3, Sialidase-3 (Q9JMH7; physiological direction left-to-right; experimental; PMID:10713120)
- Rattus norvegicus (Rat): Neu2, Sialidase-2 (Q64627; physiological direction left-to-right; by similarity); Neu3, Sialidase-3 (Q99PW5; physiological direction left-to-right; by similarity)

Literature: PMID:11298736, PMID:15847605
